Candidate Homo sapiens genes, from OCR of the figure and alias matching: TGFBR1, SMAD2, SMAD3, SMAD7, SMAD4
Candidate Mus musculus genes, from OCR of the figure and alias matching: Tgfbr2, Tgfbr1, Smad2, Smad3, Smad7, Smad4

Caption: Schematic overview of canonical TGF-β/SMAD signaling. The extracellular TGF-β ligand binds to the TGF-βRII receptor, which subsequently phosphorylates TGF-βRI and propagates the growth factor signal. In the canonical signaling pathway, TGF-βRI phosphorylates serine residues in the C-terminal, MH2 region of SMAD2 and SMAD3. When phosphorylated, these residues are able to associate with SMAD4 and translocate to the nucleus, where the SMAD complex associates with other protein co-factors (not shown) at SMAD binding elements (SBEs) located in the promoters of particular genes, driving expression of these genes. The inhibitory protein SMAD7 inhibits the interaction between TGF-βRI and SMAD2, thus preventing SMAD2 phosphorylation and subsequent association with SMAD4, which is necessary for nuclear translocation and promotion of further TGF-β-mediated signal transduction.
Paper: Fibroblast Growth Factor 2 as an Antifibrotic: Antagonism of Myofibroblast Differentiation and Suppression of Pro-Fibrotic Gene Expression. David M. Dolivo, et al. Cytokine Growth Factor Rev. ;38:49-58. PMC5705586, F3
Pathway figure: Fibroblast Growth Factor 2 as an Antifibrotic: Antagonism of Myofibroblast Differentiation and Suppression of Pro-Fibrotic Gene Expression
